# sulfotransferase 4A1
KEGG ortholog K11823
Symbol: SULT4A1
EC: 2.8.2.-

[Functional classification]
* KEGG Orthology (KO) > Not Included in Pathway or Brite > Unclassified: metabolism > Enzymes with EC numbers

[Genes in model organisms]
* Homo sapiens (human): SULT4A1
* Mus musculus (house mouse): Sult4a1
* Rattus norvegicus (rat): Sult4a1
* Danio rerio (zebrafish): sult4a1

[References]
* Falany CN et al. Molecular cloning and expression of novel sulphotransferase-like cDNAs from human and rat brain. Biochem J 346 Pt 3:857-64 (2000) PMID:10698717
* Kester MH et al. Characterization of human iodothyronine sulfotransferases. J Clin Endocrinol Metab 84:1357-64 (1999) PMID:10199779
